# (Gal)1 (GalNAc)1 (LFuc)1 (Ser/Thr)1
KEGG glycan G11128

## Properties
Mass: 511.5 (Ser/Thr)
Composition: (Gal)1 (GalNAc)1 (LFuc)1 (Ser/Thr)1

## Classification
Blood groups and carbohydrate antigens [br08110.html] > ABO blood group
Glycan epitopes [br08111.html]

## Cross-references
CCSD
GlyTouCan: G94435QH
JCGGDB: JCGG-STR021049

## References
Gerken TA et al. Determination of the site-specific oligosaccharide distribution of the O-glycans attached to the porcine submaxillary mucin tandem repeat. Further evidence for the modulation of O-glycans side chain structures by peptide sequence. J Biol Chem 277:7736-51 (2002) PMID:11777921
Wu AM. Carbohydrate structural units in glycoproteins and polysaccharides as important ligands for Gal and GalNAc reactive lectins. J Biomed Sci 10:676-88 (2003) PMID:14631106
